EC 2.3.1.30: serine O-acetyltransferase (BRENDA) (part 3 of 6)
Reaction: acetyl-CoA + L-serine = CoA + O-acetyl-L-serine

IC50:
- 0.00061 mM for 3-oxo-2-phenyl-3,5-dihydro-2H-pyrazolo[3,4-d]thieno[2,3-b]pyridine-7-carboxylic acid (count of viable trophozoites after 72 h compared to control measured with 32.16, 64.32, and 160.8 microM inhibitor); Entamoeba histolytica [Agarwal 2008]
- 0.00107 mM for 4,10-dihydroxy-1,7-phenanthroline-3,9-dicarboxylic acid (count of viable trophozoites after 72 h compared to control measured with 32.16, 64.32, and 160.8 microM inhibitor); Entamoeba histolytica [Agarwal 2008]
- 0.00152 mM for 2-amino-9-naphthalen-2-yl-9H-purin-6-ol (count of viable trophozoites after 72 h compared to control measured with 32.16, 64.32, and 160.8 microM inhibitor); Entamoeba histolytica [Agarwal 2008]
- 0.0031 mM for L-cysteine (IC50: 0.0031 mM); Allium cepa [McManus 2005]
- 0.0037 mM for quercetin (pH 8.0, 25°C, recombinant enzyme); Klebsiella pneumoniae [Verma 2019a]
- 0.02983 mM for 7beta,11alpha,17-trihydroxyhelioscopinolide E (pH 7.5, 37°C, recombinant wild-type enzyme); Staphylococcus aureus [Chen 2019]
- 0.07184 mM for 8,14alpha-dihydroxy-5beta,9beta,10alpha,12alpha-12,16-epoxyabiet-13(15)-ene-11,16-dione (pH 7.5, 37°C, recombinant wild-type enzyme); Staphylococcus aureus [Chen 2019]
- 0.07184 mM for 8,14beta,17-trihydroxy-5beta,8alpha,9beta,10alpha-12,16-epoxyabieta-11,13(15)-dien-16-one (pH 7.5, 37°C, recombinant wild-type enzyme); Staphylococcus aureus [Chen 2019]
- 0.072 mM for 3-oxo-2-phenyl-3,5-dihydro-2H-pyrazolo[3,4-d]thieno[2,3-b]pyridine-7-carboxylic acid (72 micromol, 0.1 M Tris-HCl, pH 7.5, room temperature); Escherichia coli [Agarwal 2008]
- 0.16 mM for L-cysteine (isozyme VvSERAT2-2, pH and temperature not specified in the publication); Vitis vinifera [Tavares 2015]
- 1.9 mM for L-cysteine (isozyme VvSERAT2-1, pH and temperature not specified in the publication); Vitis vinifera [Tavares 2015]
- 3.5 mM for L-cysteine (isozyme SAT3, pH 8.0, temperature not specified in the publication); Entamoeba histolytica [Kumar 2013]
- for L-cysteine (0.03 mM inhibits by 97.3%, 0.5 mM by 95.4%, 1 mM by 98.5%); Entamoeba histolytica [Hussain 2009]
- for L-cysteine (0.5 mM inhibits by 75.3%, no inhibition with 0.03 mM); Entamoeba histolytica [Hussain 2009]
- for L-cysteine (1 mM inhibits by 37.8%, no inhibition with 0.5 mM and 0.03 mM); Entamoeba histolytica [Hussain 2009]
- for N-acetyl-L-cysteine (1 mM weak inhibition (25%)); Entamoeba histolytica [Hussain 2009]
- for N-acetyl-L-cysteine (1 mM, 13.3% inhibition); Entamoeba histolytica [Hussain 2009]
- for N-acetyl-L-cysteine (1 mM, 27.8% inhibition); Entamoeba histolytica [Hussain 2009]
- for N-acetyl-L-serine (0.5 mM weak inhibition (11.8%)); Entamoeba histolytica [Hussain 2009]
- for oxidized glutathione (0.5 mM, 19.9% inhibition); Entamoeba histolytica [Hussain 2009]
- for reduced glutathione (0.5 mM, 10.3% inhibition); Entamoeba histolytica [Hussain 2009]
- for reduced glutathione (0.5 mM, 10.7% inhibition); Entamoeba histolytica [Hussain 2009]

KM:
- Km for L-serine and acetyl-CoA of recombinant L-cysteine-binding motif mutants, overview; Citrullus lanatus subsp. vulgaris [Noji 2002]
- Km of mutant enzymes; Citrullus lanatus subsp. vulgaris [Inoue 1999]
- Michaelis-Menten kinetics, overview; Brucella abortus, Mycobacterium tuberculosis, Entamoeba histolytica [Kumar 2014, Qiu 2013, Kumar 2013]
- Michalis-Menten kinetics; Klebsiella pneumoniae [Verma 2019a]
- cysteine synthase bienzyme complex; Arabidopsis thaliana [Droux 1998]
- steady-state kinetics; Glycine max [Yi 2013]
- 0.011 mM for acetyl-CoA (pH 7.8, 30°C); Thermus thermophilus HB8 [Kobayashi 2004]
- 0.013 mM for L-serine (pH 7.8, 30°C); Thermus thermophilus HB8 [Kobayashi 2004]
- 0.02 mM for acetyl-CoA (mitochondrial isozyme SAT-m); Arabidopsis thaliana [Noji 1998]
- 0.0264 mM for L-serine (pH 7.5, 37°C, recombinant His-tagged enzyme); Mycobacterium tuberculosis [Qiu 2013]
- 0.0435 mM for L-serine (wild-type isozyme SAT1, pH 8.0, temperature not specified in the publication); Entamoeba histolytica [Kumar 2013]
- 0.0513 mM for acetyl-CoA (pH 7.5, 37°C, recombinant His-tagged enzyme); Mycobacterium tuberculosis [Qiu 2013]
- 0.052 mM for L-serine (wild-type isozyme SAT3, pH 8.0, temperature not specified in the publication); Entamoeba histolytica [Kumar 2013]
- 0.0673 mM for L-serine (wild-type isozyme SAT3, pH 8.0, temperature not specified in the publication, in presence of 10 mM L-cysteine); Entamoeba histolytica [Kumar 2013]
- 0.0684 mM for L-serine (isozyme SAT1 mutant H208S, pH 8.0, temperature not specified in the publication); Entamoeba histolytica [Kumar 2013]
- 0.09 mM for L-serine (SAT2, 50 mM Tris-HCl, pH 8.0, 0.1 mM acetyl-CoA, 25°C); Entamoeba histolytica [Hussain 2009]
- 0.092 mM for acetyl-CoA (pH 8.0, 25°C); Allium cepa [McManus 2005]
- 0.1 mM for acetyl-CoA; Paracoccus denitrificans, Salmonella enterica subsp. enterica serovar Typhimurium [Burnell 1977, Baecker 1980]
- 0.1 mM for L-serine (SAT2, 50 mM Tris-HCl, pH 8.0, 0.1 mM acetyl-CoA, 25°C); Entamoeba histolytica [Hussain 2009]
- 0.11 mM for L-serine; Escherichia coli [Kredich 1966]
- 0.12 mM for acetyl-CoA; Salmonella enterica subsp. enterica serovar Typhimurium [Kredich 1971]
- 0.12 mM for acetyl-CoA (mutant D139N); Haemophilus influenzae [Guan 2008]
- 0.12 mM for L-serine (50 mM Tris-HCl, pH 8.0, 0.1 mM acetyl-CoA, 25°C); Entamoeba histolytica [Hussain 2009]
- 0.1275 mM for L-serine (recombinant enzyme, pH 8.0, temperature not specified in the publication); Brucella abortus [Kumar 2014]
- 0.13 mM for acetyl-CoA; Citrullus lanatus subsp. vulgaris, Arabidopsis thaliana [Saito 1995, Inoue 1999, Noji 2002]
- 0.145 mM for acetyl-CoA (recombinant isozyme A, wild-type); Arabidopsis thaliana [Wirtz 2001]
- 0.16 mM for acetyl-CoA (chloroplastidic isozyme SAT-p); Arabidopsis thaliana [Noji 1998]
- 0.176 mM for acetyl-CoA (recombinant isozyme A, mutant G354A); Arabidopsis thaliana [Wirtz 2001]
- 0.1855 mM for L-serine (isozyme SAT3 mutant S208H, pH 8.0, temperature not specified in the publication); Entamoeba histolytica [Kumar 2013]
- 0.1923 mM for L-serine (recombinant enzyme, pH 8.0, temperature not specified in the publication, in presence of 5 mM L-cysteine); Brucella abortus [Kumar 2014]
- 0.2 mM for acetyl-CoA; Phaseolus vulgaris [Smith 1971]
- 0.2 mM for acetyl-CoA (SAT2, 50 mM Tris-HCl, pH 8.0, 1 mM L-serine, 25°C); Entamoeba histolytica [Hussain 2009]
- 0.21 mM for acetyl-CoA (mutant H154N); Haemophilus influenzae [Guan 2008]
- 0.2109 mM for L-serine (isozyme SAT3 mutant S208HS, pH 8.0, temperature not specified in the publication, in presence of 10 mM L-cysteine); Entamoeba histolytica [Kumar 2013]
- 0.2178 mM for L-serine (wild-type isozyme SAT1, pH 8.0, temperature not specified in the publication, in presence of 10 mM L-cysteine); Entamoeba histolytica [Kumar 2013]
- 0.2321 mM for L-serine (isozyme SAT1 mutant H208S, pH 8.0, temperature not specified in the publication, in presence of 10 mM L-cysteine); Entamoeba histolytica [Kumar 2013]
- 0.24 mM for acetyl-CoA (mutant H154N/H189N); Haemophilus influenzae [Guan 2008]
- 0.24 mM for L-serine; Trypanosoma cruzi [Nozaki 2001]
- 0.25 mM for acetyl-CoA (SAT2, 50 mM Tris-HCl, pH 8.0, 1 mM L-serine, 25°C); Entamoeba histolytica [Hussain 2009]
- 0.2783 mM for L-serine (recombinant enzyme, pH 8.0, temperature not specified in the publication, in presence of 10 mM L-cysteine); Brucella abortus [Kumar 2014]
- 0.28 mM for acetyl-CoA (cytosolic isozyme SAT-c); Arabidopsis thaliana [Noji 1998]
- 0.296 mM for acetyl-CoA (pH 7.5, 37°C, recombinant wild-type enzyme); Staphylococcus aureus [Chen 2019]
- 0.31 mM for acetyl-CoA (pH 8.0); Glycine max [Chronis 2004]
- 0.35 mM for acetyl-CoA; Spinacia oleracea [Ruffet 1994]
- 0.4 mM for L-serine; Paracoccus denitrificans [Burnell 1977]
- 0.459 mM for L-serine (pH 7.5, 37°C, recombinant wild-type enzyme); Staphylococcus aureus [Chen 2019]
- 0.5 mM for L-serine (recombinant His-tagged mutant P55G enzyme, pH 8.0, 30°C); Streptomyces lavendulae [Oda 2013]
- 0.55 mM for acetyl-CoA (50 mM Tris-HCl, pH 8.0, 1 mM L-serine, 25°C); Entamoeba histolytica [Hussain 2009]
- 0.56 mM for acetyl-CoA; Escherichia coli [Kredich 1966]
- 0.59 mM for L-serine; Citrullus lanatus subsp. vulgaris, Arabidopsis thaliana [Saito 1995, Inoue 1999, Noji 2002]
- 0.6 mM for L-serine; Phaseolus vulgaris [Smith 1971]
- 0.6 mM for L-serine (mutant H154N); Haemophilus influenzae [Guan 2008]
- 0.7 mM for acetyl-CoA; Haemophilus influenzae [Guan 2008]
- 0.7 mM for L-serine; Salmonella enterica subsp. enterica serovar Typhimurium [Kredich 1971]
- 0.72 mM for L-serine (pH 8.0, 25°C); Allium cepa [McManus 2005]
- 0.77 mM for L-serine; Salmonella enterica subsp. enterica serovar Typhimurium [Baecker 1980]
- 0.91 mM for acetyl-CoA (free recombinant enzyme); Arabidopsis thaliana [Droux 1998]
- 0.92 mM for acetyl-CoA; Trypanosoma cruzi [Nozaki 2001]
- 1.64 mM for L-serine (chloroplastidic isozyme SAT-p); Arabidopsis thaliana [Noji 1998]
- 1.68 mM for L-serine (mitochondrial isozyme SAT-m); Arabidopsis thaliana [Noji 1998]
- 121.4 mM for L-serine (pH 8.0, 30°C); Arabidopsis thaliana [Kawashima 2005]
- 160 mM for L-serine (mutant D139N); Haemophilus influenzae [Guan 2008]
- 2.27 mM for L-Ser (pH 8.0); Glycine max [Chronis 2004]
- 2.29 mM for L-serine; Spinacia oleracea [Ruffet 1994]
- 2.4 mM for L-serine (recombinant isozyme A, wild-type); Arabidopsis thaliana [Wirtz 2001]
- 2.71 mM for L-serine (cytosolic isozyme SAT-c); Arabidopsis thaliana [Noji 1998]
- 2.84 mM for L-serine (free recombinant enzyme); Arabidopsis thaliana [Droux 1998]
- 24.5 mM for acetyl-CoA (pH 8.0, 30°C); Arabidopsis thaliana [Kawashima 2005]
- 25.55 mM for L-serine (recombinant isozyme A, mutant G354A); Arabidopsis thaliana [Wirtz 2001]
- 27 mM for L-serine (mutant H154N/H189N); Haemophilus influenzae [Guan 2008]
- 32 mM for L-serine (mutant H189N); Haemophilus influenzae [Guan 2008]
- 39.5 mM for L-serine (pH 8.0, 30°C); Arabidopsis thaliana [Kawashima 2005]
- 4.7 mM for L-serine; Haemophilus influenzae [Guan 2008]
- 4.9 mM for L-serine (recombinant His-tagged wild-type enzyme, pH 8.0, 30°C); Streptomyces lavendulae [Oda 2013]
- 45.1 mM for acetyl-CoA (pH 8.0, 30°C); Arabidopsis thaliana [Kawashima 2005]

kcat:
- 0.068 s-1 for acetyl-CoA (acetyl-CoA hydrolysis); Escherichia coli [Hindson 2003a]
- 0.48 s-1 for L-serine (pH 7.8, 30°C); Thermus thermophilus HB8 [Kobayashi 2004]
- 0.54 s-1 for acetyl-CoA (pH 7.8, 30°C); Thermus thermophilus HB8 [Kobayashi 2004]
- 0.62 s-1 for L-serine (recombinant His-tagged mutant P55G enzyme, pH 8.0, 30°C); Streptomyces lavendulae [Oda 2013]
- 1.36 s-1 for L-serine (pH 7.5, 37°C, recombinant wild-type enzyme); Staphylococcus aureus [Chen 2019]
- 1.58 s-1 for L-serine (recombinant His-tagged wild-type enzyme, pH 8.0, 30°C); Streptomyces lavendulae [Oda 2013]
- 1.683 s-1 for acetyl-CoA (pH 7.5, 37°C, recombinant wild-type enzyme); Staphylococcus aureus [Chen 2019]
- 117.9 s-1 for acetyl-CoA (50 mM Tris-HCl, pH 8.0, 1 mM L-serine, 25°C); Entamoeba histolytica [Hussain 2009]
- 14.59 s-1 for acetyl-CoA (50 mM Tris-HCl, pH 8.0, 1 mM L-serine, 25°C); Entamoeba histolytica [Hussain 2009]
- 17.31 s-1 for L-serine (50 mM Tris-HCl, pH 8.0, 0.1 mM acetyl-CoA, 25°C); Entamoeba histolytica [Hussain 2009]
- 200 s-1 for acetyl-CoA (cosubstrate L-serine); Salmonella enterica subsp. enterica serovar Typhimurium [Baecker 1980]
- 25.52 s-1 for L-serine (50 mM Tris-HCl, pH 8.0, 0.1 mM acetyl-CoA, 25°C); Entamoeba histolytica [Hussain 2009]
- 43.83 s-1 for L-serine (50 mM Tris-HCl, pH 8.0, 0.1 mM acetyl-CoA, 25°C); Entamoeba histolytica [Hussain 2009]
- 58.63 s-1 for acetyl-CoA (50 mM Tris-HCl, pH 8.0, 1 mM L-serine, 25°C); Entamoeba histolytica [Hussain 2009]

kcat/KM:
- 0.32 mM-1 s-1 for L-serine (recombinant His-tagged wild-type enzyme, pH 8.0, 30°C); Streptomyces lavendulae [Oda 2013]
- 1.23 mM-1 s-1 for L-serine (recombinant His-tagged mutant P55G enzyme, pH 8.0, 30°C); Streptomyces lavendulae [Oda 2013]
- 2.96 mM-1 s-1 for L-serine (pH 7.5, 37°C, recombinant wild-type enzyme); Staphylococcus aureus [Chen 2019]
- 5.68 mM-1 s-1 for acetyl-CoA (pH 7.5, 37°C, recombinant wild-type enzyme); Staphylococcus aureus [Chen 2019]

Specific activity:
- 50 mM Tris-HCl, pH 7.5, csat mutant (deficient in cytosolic enzyme), total serine acetyltransferase activity reduced to 71% compared to wild-type in leaves, to 68% in roots; Arabidopsis thaliana [Krueger 2009]
- 50 mM Tris-HCl, pH 7.5, dmsat mutant (deficient in cytosolic and plastidic enzyme), total serine acetyltransferase activity reduced to 80% compared to wild-type in roots, no significant reduction in leaves; Arabidopsis thaliana [Krueger 2009]
- 50 mM Tris-HCl, pH 7.5, psat mutant (deficient in plastidic enzyme), without significant total serine acetyltransferase alterations in leaves and roots; Arabidopsis thaliana [Krueger 2009]
- at acetyl-CoA concentration 15fold higher than L-serine concentration, a nonproductive ternary complex of enzyme-CoA-L-serine is formed, kinetics; Escherichia coli [Hindson 2003a]
- coupled assay system; Brassica rapa subsp. chinensis, Spinacia oleracea [Nakamura 1988, Ruffet 1994]
- coupling reaction with cysteine synthase, 50 mM Tris-HCl, pH 8.0, 0.4 mM acetyl-CoA, 4 mM L-serine, 5 mM Na2S, 10 mM DTT, recombinant Entamoeba histolytica cysteine synthase 3, 37°C (amount of L-cysteine produced); Entamoeba histolytica [Hussain 2009]
- recombinant Arabidopsis serine acetlytransferase activity in transgenic Lupinus angustifolius embryos of the T2 and T4 plant generation is increased severalfold over controls (wild-type and transgenic sunflower seed albumin lupins), 5-12fold and about 5fold in 5F1 (in vitro 4fold over wild-type), 24-31fold and about 20fold in 3A3 (in vitro 12fold over wild-type), 49fold and about 40fold in 5B3 (in vitro 30fold over wild-type), control enzyme activity is roughly about 5 nmol/min/mg protein, correlation to the concentration of key intermediates of the sulphur amino acid biosynthesis (O-acetylserine, free cysteine, glutathione); Arabidopsis thaliana [Tabe 2010]
- 0.0000304 µmol/min/mg (substrate L-serine, pH 7.5, 37°C, recombinant mutant D94A); Staphylococcus aureus [Chen 2019]
- 0.0000812 µmol/min/mg (substrate L-serine, pH 7.5, 37°C, recombinant mutant R129A); Staphylococcus aureus [Chen 2019]
- 0.000141 µmol/min/mg (substrate L-serine, pH 7.5, 37°C, recombinant mutant N148A); Staphylococcus aureus [Chen 2019]
- 0.000218 µmol/min/mg (substrate L-serine, pH 7.5, 37°C, recombinant mutant H95A); Staphylococcus aureus [Chen 2019]
- 0.00036 µmol/min/mg (purified recombinant mitochondrial isozyme A, mutant H327A); Arabidopsis thaliana [Wirtz 2001]
- 0.000696 µmol/min/mg (substrate L-serine, pH 7.5, 37°C, recombinant mutant K128A); Staphylococcus aureus [Chen 2019]
- 0.00134 µmol/min/mg (purified recombinant mitochondrial isozyme A, mutant V353E); Arabidopsis thaliana [Wirtz 2001]
- 0.0025 µmol/min/mg (wild-type strain C600); Escherichia coli [Wirtz 2003]
- 0.00389 µmol/min/mg (substrate L-serine, pH 7.5, 37°C, recombinant wild-type enzyme); Staphylococcus aureus [Chen 2019]
- 0.00513 µmol/min/mg (purified recombinant mitochondrial isozyme A, mutant G354A); Arabidopsis thaliana [Wirtz 2001]
- 0.0127 µmol/min/mg (pH and temperature not specified in the publication); Leishmania major [Marciano 2010]
- 0.032 µmol/min/mg (purified recombinant mitochondrial isozyme A, wild-type); Arabidopsis thaliana [Wirtz 2001]
- 0.715 µmol/min/mg (25°C, pH 7.5, mutant enzyme V95R/D96P); Escherichia coli [Kai 2006]
- 0.89 µmol/min/mg; Phaseolus vulgaris [Smith 1971]
- 1.067 µmol/min/mg (25°C, pH 7.5, mutant enzyme M256I); Escherichia coli [Kai 2006]
- 1.1 µmol/min/mg (25°C, pH 7.5, mutant enzyme R99T/T90R); Escherichia coli [Kai 2006]
- 1.22 µmol/min/mg (25°C, pH 7.5, mutant enzyme R89S/T90L); Escherichia coli [Kai 2006]
- 1.44 µmol/min/mg (25°C, pH 7.5, mutant enzyme V95G/D96G); Escherichia coli [Kai 2006]
- 1.47 µmol/min/mg (25°C, pH 7.5, mutant enzyme V95L/D96P); Escherichia coli [Kai 2006]
- 1.6 µmol/min/mg (25°C, pH 7.5, mutant enzyme R89P); Escherichia coli [Kai 2006]
- 1.68 µmol/min/mg (25°C, pH 7.5, wild-type enzyme); Escherichia coli [Kai 2006]
- 1.9 µmol/min/mg (25°C, pH 7.5, mutant enzyme R89H/T90V/P93A/A94T); Escherichia coli [Kai 2006]
- 10.66 µmol/min/mg (purified recombinant His-tagged enzyme, pH 7.5, 37°C); Mycobacterium tuberculosis [Qiu 2013]
- 114 µmol/min/mg (purified enzyme); Salmonella enterica subsp. enterica serovar Typhimurium [Kredich 1971]
- 14.7 µmol/min/mg (recombinant protein); Citrullus lanatus subsp. vulgaris [Saito 1995]
- 176.8 µmol/min/mg (Vmax with acetyl-CoA, 50 mM Tris-HCl, pH 8.0, 1 mM L-serine, 25°C); Entamoeba histolytica [Hussain 2009]
- 2.69 µmol/min/mg (25°C, pH 7.5, mutant enzyme A94T); Escherichia coli [Kai 2006]
- 205 µmol/min/mg (purified enzyme, pH 7.5); Spinacia oleracea [Ruffet 1994]
- 23.42 µmol/min/mg (Vmax with acetyl-CoA, 50 mM Tris-HCl, pH 8.0, 1 mM L-serine, 25°C); Entamoeba histolytica [Hussain 2009]
- 25 µmol/min/mg (recombinant enzyme, isozyme VvSERAT2-2 in the cysteine synthase complex, pH and temperature not specified in the publication); Vitis vinifera [Tavares 2015]
- 27.77 µmol/min/mg (Vmax with L-serine, 50 mM Tris-HCl, pH 8.0, 0.1 mM acetyl-CoA, 25°C); Entamoeba histolytica [Hussain 2009]
- 397 µmol/min/mg (purified enzyme); Salmonella enterica subsp. enterica serovar Typhimurium [Baecker 1980]
- 4.4 µmol/min/mg (recombinant protein, crude extract from E. coli); Arabidopsis thaliana [Droux 1998]
- 41.39 µmol/min/mg (Vmax with L-serine, 50 mM Tris-HCl, pH 8.0, 0.1 mM acetyl-CoA, 25°C); Entamoeba histolytica [Hussain 2009]
- 46 µmol/min/mg (recombinant enzyme, crude extract); Cyanidioschyzon merolae [Toda 1998]
- 65.75 µmol/min/mg (Vmax with L-serine, 50 mM Tris-HCl, pH 8.0, 0.1 mM acetyl-CoA, 25°C); Entamoeba histolytica [Hussain 2009]
- 70 µmol/min/mg (purified recombinant enzyme); Arabidopsis thaliana [Droux 1998]
- 71.6 µmol/min/mg; Escherichia coli [Wigley 1990]
- 95.1 µmol/min/mg (Vmax with acetyl-CoA, 50 mM Tris-HCl, pH 8.0, 1 mM L-serine, 25°C); Entamoeba histolytica [Hussain 2009]

Function:
- enzyme residues His169 and Asp154 form a catalytic dyad for general base catalysis, and His189 may stabilize the oxyanion reaction intermediate. Glu177 helps to position Arg203 and His204 and the beta1c-beta2c loop for serine binding. A similar role for ionic interactions formed by Lys230 is required for CoA binding. Arg253 is important for the enhanced catalytic efficiency of SAT in the cysteine regulatory complex and suggest that movement of the residue may stabilize CoA binding in the macromolecular complex; Glycine max [Yi 2013]
- histidine 208 appears to be one of the important residues that distinguish the serine substrate from the cysteine inhibitor. Homology three-dimensional structure modeling of isozyme SAT3, free or in complex with cysteine or serine, using the isozyme EhSAT1 crystal structures, PDB IDs 3P47 and 3Q1X as a templates, overview; Entamoeba histolytica [Kumar 2013]
- homology model building and molecular docking of CysE, overview. Six residues (Asp29, Asp94, His95, Lys128, Arg129 and Asn148) of CysE are showed to be bound with L-Ser; Staphylococcus aureus [Chen 2019]
- homology modeling and identification of amino acids involved in the catalytic process. The conserved amino acid residues D67, H82 and H117 may be involved in the catalytic activity and, thus, the function of CysE; Mycobacterium tuberculosis [Qiu 2017]
- the enzyme displays a high sequence homology to L-homoserine O-acetyltransferase, but it prefers L-serine over L-homoserine as the substrate, structure analysis and modeling, overview; Streptomyces lavendulae [Oda 2013]
- the enzyme reversibly interacts with O-acetylserine(thiol)lyase in the cysteine synthase complex; Vitis vinifera [Tavares 2015]
- the gene lying upstream of cysK is predicted to encode a homoserine trans-succinylase (metA). The gene is cloned from Lactobacillus casei strain FAM18110. The purified, recombinant protein does not acylate L-homoserine in vitro. Instead, it catalyzes the formation of O-acetyl serine from L-serine and acetyl-CoA. Furthermore, the plasmid expressing the Lactobacillus casei gene complements an Escherichia coli cysE mutant strain but not an Escherichia coli metA mutant. This clearly demonstrates that the gene annotated as metA, EC 2.3.1.46, in fact encodes the SAT function and should be annotated as cysE, EC 2.3.1.30; Lacticaseibacillus casei [Bogicevic 2016]
- evolution (enzyme CysE belongs to the hexaxadpeptide acetyltransferase family, characterized by imperfect tandem repeats of the hexapeptide motif [LIV]-[GAED]-X2-[STAV]-X); Mycobacterium tuberculosis [Qiu 2017]
- evolution (the active site residues of isozymes EhSAT1 and of EhSAT3 are identical except for position 208, which is a histidine residue in isozyme EhSAT1 and a serine residue in isozyme EhSAT3); Entamoeba histolytica [Kumar 2013]
- evolution (the enzyme is a member of the VvSERAT protein family, the identified four members of the VvSERAT protein family are assigned to three distinct groups upon their sequence similarities to Arabidopsis SERATs); Vitis vinifera [Tavares 2015]
- malfunction (compounds that (partially) block the Escherichia coli enzyme activity block the growth of Entamoeba histolytica trophozoites but not mammalian cells); Mus musculus, Escherichia coli, Entamoeba histolytica [Agarwal 2008]
- malfunction (overexpression of Arabidopsis thaliana serine acetyltransferase in maize leaves increases seed-specific methionine-rich zeins, overexpression has the effect of, not only enhancing S-assimilation, but also, indirectly impacting expression of high-Met seed storage proteins); Zea mays [Xiang 2018]
- malfunction (the MSMEG_5947 knockout mutant strain grows slower than the wild-type strain, and the lack of the CysE protein causes drastic morphological changes. Deletion of the serine acetyltransferase retards the growth of the organism, but serine acetyltransferase expression is not essential for the survival of the bacterium); Mycolicibacterium smegmatis [Qiu 2014]
- metabolism (enzyme CysE is involved in the cysteine biosynthetic pathway); Klebsiella pneumoniae [Verma 2019a]
- metabolism (first step of the L-cysteine biosynthesis pathway); Entamoeba histolytica [Hussain 2009]
- metabolism (rate-limiting step in the cysteine biosynthesis); Arabidopsis thaliana [Krueger 2009]
- metabolism (serine acetyltransferase (SAT) catalyzes the limiting reaction in plant and microbial biosynthesis of cysteine. In addition to its enzymatic function, serine acetyltransferase forms a macromolecular complex with O-acetylserine sulfhydrylase, EC 2.5.1.47. Formation of the cysteine regulatory complex (CRC) is a critical biochemical control feature in plant sulfur metabolism. A role for CRC formation as a molecular chaperone to maintain SAT activity in response to an environmental stress, e.g. cold, is possible for the multienzyme complex in plants); Glycine max [Yi 2013]
- metabolism (serine acetyltransferase (SAT) is a key control point for S-assimilation leading to Cys and Met biosynthesis); Arabidopsis thaliana [Xiang 2018]
- metabolism (serine acetyltransferase (SAT) is a key control point for S-assimilation leading to Cys and Met biosynthesis. Met synthesis in maize is not strictly controlled by the enzyme cystathionine gamma-synthase (CGS)); Zea mays [Xiang 2018]
- metabolism (serine acetyltransferase provides O-acetylserine for the biosynthesis of cysteine and thereby regulates the activity of O-acetylserine(thiol)lyase, EC 2.5.1.47, which catalyzes the last step of cysteine biosynthesis and reversibly interacts with serine acetyltransferase in the cysteine synthase complex); Vitis vinifera [Tavares 2015]
- metabolism (serine acetyltransferase provides O-acetylserine for the biosynthesis of cysteine and thereby regulates the activity of O-acetylserine(thiol)lyase, EC 2.5.1.47, which catalyzes the last step of cysteine biosynthesis and reversibly interacts with serine acetyltransferase in the cysteine synthase complex. Only isozyme VvSERAT2-1 lacks the canonical C-terminal tail of plant SERATs and does not form the cysteine synthase complex and is almost insensitive to cysteine inhibition); Vitis vinifera [Tavares 2015]
- metabolism serine O-acetyltransferase (SAT) is a key enzyme converting serine into O-acetylserine in the synthesis of sulfur-containing amino acids; Fusarium graminearum [Fu 2014]
- physiological function (in the two-step cysteine biosynthetic pathway, CysE/SAT (serine acetyltransferase) transfers acetyl moiety from acetyl-CoA to L-serine resulting in O-acetyl serine (OAS). Subsequently, pyridoxal 5'-phosphate-dependent O-acetyl serine sulfhydralase (OASS), also known as CysK, transfers reduced sulfide to OAS in a beta-replacement reaction yielding L-cysteine); Klebsiella pneumoniae [Verma 2019a]
- physiological function (serine acetyltransferase (SAT) is a key control point for S-assimilation leading to Cys and Met biosynthesis); Arabidopsis thaliana [Xiang 2018]
- physiological function (serine acetyltransferase (SAT) is a key control point for S-assimilation leading to Cys and Met biosynthesis. SAT overexpression is known to enhance S-assimilation without negative impact on plant growth, it increases seed-specific methionine-rich D-zeins); Zea mays [Xiang 2018]
- physiological function (the end product L-cysteine is essential for the synthesis of Fe-S proteins and it is necessary for growth, survival, attachment, and anti-oxidation); Entamoeba histolytica [Hussain 2009]

References:
[Burnell 1977] Burnell, J.N.; Whatley, F.R. Sulphur metabolism in Paracoccus denitrificans. Purification, properties and regulation of serine transacetylase, O-acetylserine sulphydrylase and beta-cystathionase (1977), Biochim. Biophys. Acta, 481, 246-265.
[Kredich 1966] Kredich, N.M.; Tomkins, G.M. The enzymic synthesis of L-cysteine in Escherichia coli and Salmonella typhimurium (1966), J. Biol. Chem., 241, 4955-4965.
[Smith 1971] Smith, I.K.; Thompson, J.F. Purification and characterization of L-serine transacetylase and O-acetyl-L-serine sulfhydrylase from kidney bean seedlings (Phaseolus vulgaris) (1971), Biochim. Biophys. Acta, 227, 288-295.
[Nakamura 1988] Nakamura, K.; Hayama, A.; Masada, M.; Fukushima, K.; Tamura, G. Purification and some properties of plant serine acetyltransferase (1988), Plant Cell Physiol., 29, 689-693.
[Kredich 1971] Kredich, N.M.; Becker, M.A. Cysteine biosynthesis: serine transacetylase and O-acetylserine sulfhydrylase (Salmonella typhimurium) (1971), Methods Enzymol., 17, 459-470.
[Wigley 1990] Wigley, D.B.; Derrick, J.P.; Shaw, W.V. The serine acetyltransferase from Escherichia coli. Over-expression, purification and preliminary crystallographic analysis (1990), FEBS Lett., 277, 267-271.
[Baecker 1980] Baecker, P.A.; Wedding, R.T. Purification of serine acetyltransferase, a component of a multienzyme complex, by immunoadsorption and selective dissociation of the complex (1980), Anal. Biochem., 102, 16-21.
[Ruffet 1994] Ruffet, M.L.; Droux, M.; Douce, R. Purification and kinetic properties of serine acetyltransferase free of O-acetylserine(thiol)lyase from spinach chloroplasts (1994), Plant Physiol., 104, 597-604.
[Saito 1995] Saito, K.; Yokoyama, H.; Noji, M.; Murakoshi, I. Molecular cloning and characterization of a plant serine acetyltransferase playing a regulatory role in cysteine biosynthesis from watermelon (1995), J. Biol. Chem., 270, 16321-16326.
[Noji 1998] Noji, M.; Inoue, K.; Kimura, N.; Gouda, A.; Saito, K. Isoform-dependent differences in feedback regulation and subcellular localization of serine acetyltransferase involved in cysteine biosynthesis from Arabidopsis thaliana (1998), J. Biol. Chem., 273, 32739-32745.
[Droux 1998] Droux, M.; Ruffet, M.L.; Douce, R.; Job, D. Interactions between serine acetyltransferase and O-acetylserine (thiol) lyase in higher plants. Structural and kinetic properties of the free and bound enzymes (1998), Eur. J. Biochem., 255, 235-245.
[Toda 1998] Toda, K.; Takano, H.; Miyagishima, S.y.; Kuroiwa, H.; Kuroiwa, T. Characterization of a chloroplast isoform of serine acetyltransferase from the thermo-acidiphilic red alga Cyanidioschyzon merolae (1998), Biochim. Biophys. Acta, 1403, 72-84.
[Inoue 1999] Inoue, K.; Noji, M.; Saito, K. Determination of the sites required for the allosteric inhibition of serine acetyltransferase by L-cysteine in plants (1999), Eur. J. Biochem., 266, 220-227.
[Nozaki 2001] Nozaki, T.; Shigeta, Y.; Saito-Nakano, Y.; Imada, M.; Kruger, W.D. Characterization of transsulfuration and cysteine biosynthetic pathways in the protozoan hemoflagellate, Trypanosoma cruzi. Isolation and molecular characterization of cystathionine b-synthase and serine acetyltransferase from Trypanosoma (2001), J. Biol. Chem., 276, 6516-6523.
[Wirtz 2001] Wirtz, M.; Berkowitz, O.; Droux, M.; Hell, R. The cysteine synthase complex from plants: mitochondrial serine acetyltransferase from Arabidopsis thaliana carries a bifunctional domain for catalysis and protein-protein interaction (2001), Eur. J. Biochem., 268, 686-693.
[Noji 2002] Noji, M.; Saito, K. Molecular and biochemical analysis of serine acetyltransferase and cysteine synthase towards sulfur metabolic engineering in plants (2002), Amino Acids, 22, 231-243.
[Wirtz 2003] Wirtz, M.; Hell, R. Production of cysteine for bacterial and plant biotechnology: Application of cysteine feedback-insensitive isoforms of serine acetyltransferase (2003), Amino Acids, 24, 195-203.
[Hindson 2003a] Hindson, V.J.; Shaw, W.V. Random-order ternary complex reaction mechanism of serine acetyltransferase from Escherichia coli (2003), Biochemistry, 42, 3113-3119.
[Kobayashi 2004] Kobayashi, S.; Masui, R.; Yokoyama, S.; Kuramitsu, S.; Takagi, H. A novel metal-activated L-serine O-acetyltransferase from Thermus thermophilus HB8 (2004), J. Biochem., 136, 629-634.
[McManus 2005] McManus, M.T.; Leung, S.; Lambert, A.; Scott, R.W.; Pither-Joyce, M.; Chen, B.; McCallum, J. Molecular and biochemical characterisation of a serine acetyltransferase of onion, Allium cepa (L.) (2005), Phytochemistry, 66, 1407-1416.
[Kawashima 2005] Kawashima, C.G.; Berkowitz, O.; Hell, R.; Noji, M.; Saito, K. Characterization and expression analysis of a serine acetyltransferase gene family involved in a key step of the sulfur assimilation pathway in Arabidopsis (2005), Plant Physiol., 137, 220-230.
[Chronis 2004] Chronis, D.; Krishnan, H.B. Sulfur assimilation in soybean (Glycine max [L.] Merr.): molecular cloning and characterization of a cytosolic isoform of serine acetyltransferase (2004), Planta, 218, 417-426.
[Kai 2006] Kai, Y.; Kashiwagi, T.; Ishikawa, K.; Ziyatdinov, M.K.; Redkina, E.I.; Kiriukhin, M.Y.; Gusyatiner, M.M.; Kobayashi, S.; Takagi, H.; Suzuki, E. Engineering of Escherichia coli L-serine O-acetyltransferase on the basis of crystal structure: desensitization to feedback inhibition by L-cysteine (2006), Protein Eng. Des. Sel., 19, 163-167.
[Guan 2008] Guan, R.; Roderick, S.L.; Huang, B.; Cook, P.F. Roles of histidines 154 and 189 and aspartate 139 in the active site of serine acetyltransferase from Haemophilus influenzae (2008), Biochemistry, 47, 6322-6328.
[Agarwal 2008] Agarwal, S.; Jain, R.; Bhattacharya, A.; Azam, A. Inhibitors of Escherichia coli serine acetyltransferase block proliferation of Entamoeba histolytica trophozoites (2008), Int. J. Parasitol., 38, 137-141.
[Tabe 2010] Tabe, L.; Wirtz, M.; Molvig, L.; Droux, M.; Hell, R. Overexpression of serine acetlytransferase produced large increases in O-acetylserine and free cysteine in developing seeds of a grain legume (2010), J. Exp. Bot., 61, 721-733.
[Hussain 2009] Hussain, S.; Ali, V.; Jeelani, G.; Nozaki, T. Isoform-dependent feedback regulation of serine O-acetyltransferase isoenzymes involved in L-cysteine biosynthesis of Entamoeba histolytica (2009), Mol. Biochem. Parasitol., 163, 39-47.
[Krueger 2009] Krueger, S.; Niehl, A.; Lopez Martin, M.C.; Steinhauser, D.; Donath, A.; Hildebrandt, T.; Romero, L.C.; Hoefgen, R.; Gotor, C.; Hesse, H. Analysis of cytosolic and plastidic serine acetyltransferase mutants and subcellular metabolite distributions suggests interplay of the cellular compartments for cysteine biosynthesis in Arabidopsis (2009), Plant Cell Environ., 32, 349-367.
[Marciano 2010] Marciano, D.; Santana, M.; Mantilla, B.S.; Silber, A.M.; Marino-Buslje, C.; Nowicki, C. Biochemical characterization of serine acetyltransferase and cysteine desulfhydrase from Leishmania major (2010), Mol. Biochem. Parasitol., 173, 170-174.
[Kumar 2014] Kumar, S.; Kumar, N.; Alam, N.; Gourinath, S. Crystal structure of serine acetyl transferase from Brucella abortus and its complex with coenzyme A (2014), Biochim. Biophys. Acta, 1844, 1741-1748.
[Bogicevic 2016] Bogicevic, B.; Berthoud, H.; Portmann, R.; Bavan, T.; Meile, L.; Irmler, S. Cysteine biosynthesis in Lactobacillus casei: identification and characterization of a serine acetyltransferase (2016), FEMS Microbiol. Lett., 363, fnw012.
[Tavares 2015] Tavares, S.; Wirtz, M.; Beier, M.P.; Bogs, J.; Hell, R.; Amancio, S. Characterization of the serine acetyltransferase gene family of Vitis vinifera uncovers differences in regulation of OAS synthesis in woody plants (2015), Front. Plant Sci., 6, 74.
[Qiu 2013] Qiu, J.; Wang, D.; Ma, Y.; Jiang, T.; Xin, Y. Identification and characterization of serine acetyltransferase encoded by the Mycobacterium tuberculosis Rv2335 gene (2013), Int. J. Mol. Med., 31, 1229-1233.
[Oda 2013] Oda, K.; Matoba, Y.; Kumagai, T.; Noda, M.; Sugiyama, M. Crystallographic study to determine the substrate specificity of an L-serine-acetylating enzyme found in the D-cycloserine biosynthetic pathway (2013), J. Bacteriol., 195, 1741-1749.
[Qiu 2014] Qiu, J.; Ma, Y.; Owusu, L.; Jiang, T.; Xin, Y. Functional analysis of serine acetyltransferase from Mycobacterium smegmatis (2014), J. Basic Microbiol., 54, 670-677.
[Yi 2013] Yi, H.; Dey, S.; Kumaran, S.; Lee, S.G.; Krishnan, H.B.; Jez, J.M. Structure of soybean serine acetyltransferase and formation of the cysteine regulatory complex as a molecular chaperone (2013), J. Biol. Chem., 288, 36463-36472.
[Kumar 2013] Kumar, S.; Mazumder, M.; Dharavath, S.; Gourinath, S. Single residue mutation in active site of serine acetyltransferase isoform 3 from Entamoeba histolytica assists in partial regaining of feedback inhibition by cysteine (2013), PLoS ONE, 8, e55932.
[Fu 2014] Fu, J.; Zhang, X.; Chen, X.; Yin, Y.; Ma, Z. Serine O-acetyltransferase is important, but not essential for cysteine-methionine synthesis in Fusarium graminearum (2014), World J. Microbiol. Biotechnol., 30, 1219-1228.
[Verma 2019a] Verma, D.; Gupta, S.; Saxena, R.; Kaur, P.; R, R.; Srivastava, S.; Gupta, V. Allosteric inhibition and kinetic characterization of Klebsiella pneumoniae CysE an emerging drug target (2019), Int. J. Biol. Macromol., 151, 1240-1249 .
[Chen 2019] Chen, C.; Yan, Q.; Tao, M.; Shi, H.; Han, X.; Jia, L.; Huang, Y.; Zhao, L.; Wang, C.; Ma, X.; Ma, Y. Characterization of serine acetyltransferase (CysE) from methicillin-resistant Staphylococcus aureus and inhibitory effect of two natural products on CysE (2019), Microb. Pathog., 131, 218-226 .
[Qiu 2017] Qiu, J.; Zang, S.; Ma, Y.; Owusu, L.; Zhou, L.; Jiang, T.; Xin, Y. Homology modeling and identification of amino acids involved in the catalytic process of Mycobacterium tuberculosis serine acetyltransferase (2017), Mol. Med. Rep., 15, 1343-1347 .
[Xiang 2018] Xiang, X.; Wu, Y.; Planta, J.; Messing, J.; Leustek, T. Overexpression of serine acetyltransferase in maize leaves increases seed-specific methionine-rich zeins (2018), Plant Biotechnol. J., 16, 1057-1067 .